Organism: Methanosarcina acetivorans (strain ATCC 35395 / DSM 2834 / JCM 12185 / C2A)

Member: Archaeosine synthase subunit beta, gene MA_4513, UniProt Q8THK1, EC 4.3.2.-
  7-N-[(5S)-5-amino-5-carboxypentyl]formamidino-7-deazaguanosine(15) in tRNA + S-adenosyl-L-methionine => archaeosine(15) in tRNA + L-1-piperideine-6-carboxylate + 5'-deoxyadenosine + L-methionine + 2 H(+) [RHEA:63220] PMID:31740832
  Cofactors: [4Fe-4S] cluster
  Evidence for the pathway: experimental (PMID:31740832)
Member: Archaeosine synthase subunit alpha, gene arcS (MA_4632), UniProt Q8TH90, EC 4.3.3.-
  7-cyano-7-carbaguanosine(15) in tRNA + L-lysine => 7-N-[(5S)-5-amino-5-carboxypentyl]formamidino-7-deazaguanosine(15) in tRNA [RHEA:63216] PMID:31740832
  Function: Functions in the biosynthesis of archaeosine, a modified nucleoside present in the dihydrouridine loop (D-loop) of archaeal tRNAs. Catalyzes the addition of L-lysine to the cyano group of 7-cyano-7-deazaguanine (preQ0)-modified tRNAs at position 15, to generate q0kN15-tRNA, a q0N lysine adduct identified as 7-N-[(5S)-5-amino-5-carboxypentyl]formamidino-7-deazaguanosine.
  Evidence for the pathway: experimental (PMID:31740832)
Member: tRNA-guanine(15) transglycosylase, gene tgtA (MA_4419), UniProt Q8THU2, EC 2.4.2.48
  guanosine(15) in tRNA + 7-cyano-7-carbaguanine = 7-cyano-7-carbaguanosine(15) in tRNA + guanine [RHEA:43164]
  Cofactors: Zn(2+)
  Function: Exchanges the guanine residue with 7-cyano-7-deazaguanine (preQ0) at position 15 in the dihydrouridine loop (D-loop) of archaeal tRNAs.
  Evidence for the pathway: by sequence model

Pathway: archaeosine-tRNA biosynthesis (trna modification) in Methanosarcina acetivorans (strain ATCC 35395 / DSM 2834 / JCM 12185 / C2A).
